N-succinylglutamate 5-semialdehyde dehydrogenase (astD, b1746, UniProt P76217); also called Succinylglutamic semialdehyde dehydrogenase, SGSD

Organism: Escherichia coli K-12 MG1655
EC: 1.2.1.71
General function: Involved in oxidoreductase activity
Specific function: Catalyzes the NAD-dependent reduction of succinylglutamate semialdehyde into succinylglutamate. Also shows activity with decanal or succinic semialdehyde as the electron donor and NAD as the electron acceptor. No activity is detected with NADP as the electron acceptor. Therefore, is an aldehyde dehydrogenase with broad substrate specificity

Reactions:
N2-Succinyl-L-glutamic acid 5-semialdehyde + NAD + Water => N2-succinylglutamate + NADH + Hydrogen ion

Pathways:
Arginine and proline metabolism (ec00330)

Metabolites:
N2-succinylglutamate; Hydrogen ion; N-Succinyl-L-glutamate; N2-Succinyl-L-glutamic acid 5-semialdehyde; NAD; NADH; Water

Gene Ontology:
Function: catalytic activity; oxidoreductase activity; oxidoreductase activity, acting on the aldehyde or oxo group of donors; oxidoreductase activity, acting on the aldehyde or oxo group of donors, NAD or NADP as acceptor; succinylglutamate-semialdehyde dehydrogenase activity
Process: arginine catabolic process; arginine metabolic process; cellular amino acid and derivative metabolic process; cellular amino acid metabolic process; cellular metabolic process; glutamine family amino acid metabolic process; metabolic process; oxidation reduction

References:
PMID 9097039, PMID 9278503, PMID 16738553, PMID 12003934, PMID 15808744, PMID 9696779